Pathway figure: Runx2 in Microtubule Acetylation in Bone Metastatic Breast Cancer Cells
Paper: The Role of Runx2 in Microtubule Acetylation in Bone Metastatic Breast Cancer Cells. Ahmad Othman, et al. Cancers (Basel). 2022 Jul;14(14):3436. PMC9323014, F8
Automatic matches of the figure's words to Homo sapiens gene names (unchecked): ATAT1, RUNX2, HDAC6
Automatic matches of the figure's words to Mus musculus gene names (unchecked): Atat1, Runx2, Hdac6

Caption: The main factors and pathways contributing to microtubule stability and acetylation in bone metastasis are shown. The AMPK pathway positively regulates autophagy and α-tubulin N-acetyl transferase-1 (ATAT-1). Acetylation of α-tubulin is increased by ATAT-1 and can be reversed by HDAC6. Our results show that Runx2 promotes acetylation of α-tubulin and microtubule stability. We found that Runx2 inhibits HDAC6 interaction with α-tubulin resulting in increased acetylation and stability of microtubules and enhanced autophagy flux. Previous reports show that upregulation of the autophagy pathway supports tumor growth and bone metastasis.
